Protoporphyrin-IX biosynthesis in Coxiella burnetii (strain CbuK_Q154) (Coxiella burnetii (strain Q154))

Class: Porphyrin-containing compound metabolism

Sub-pathway: 5-aminolevulinate from L-glutamyl-tRNA(Glu)
Step 2 of 2: Glutamate-1-semialdehyde 2,1-aminomutase, gene hemL (CbuK_0182), UniProt B6J495, EC 5.4.3.8
  (S)-4-amino-5-oxopentanoate = 5-aminolevulinate [RHEA:14265]
  Cofactors: pyridoxal 5'-phosphate
  Location: Cytoplasm
  Evidence for the pathway: by sequence model

Sub-pathway: coproporphyrinogen-III from 5-aminolevulinate
Step 2 of 4: Porphobilinogen deaminase, gene hemC (CbuK_2119), UniProt B6J6K0, EC 2.5.1.61
  4 porphobilinogen + H2O = hydroxymethylbilane + 4 NH4(+) [RHEA:13185]
  Cofactors: dipyrromethane
  Evidence for the pathway: by sequence model
Step 4 of 4: Uroporphyrinogen decarboxylase, gene hemE (CbuK_0470), UniProt B6J5G8, EC 4.1.1.37
  uroporphyrinogen III + 4 H(+) = coproporphyrinogen III + 4 CO2 [RHEA:19865]
  Location: Cytoplasm
  Evidence for the pathway: by sequence model
